Left side:
- (2R)-3-methylbutan-2-ol: CHEBI:747904; formula C5H12O, charge 0
- NAD(+) [NAD(1−)]: CHEBI:57540; formula C21H26N7O14P2, charge -1; SMILES NC(=O)c1ccc[n+]([C@@H]2O[C@H](COP(=O)([O-])OP(=O)([O-])OC[C@H]3O[C@@H](n4cnc5c(N)ncnc54)[C@H](O)[C@@H]3O)[C@@H](O)[C@H]2O)c1
Right side:
- 3-methylbutan-2-one: CHEBI:179699; formula C5H10O, charge 0; SMILES CC(=O)C(C)C
- NADH [NADH(2−)]: CHEBI:57945; formula C21H27N7O14P2, charge -2; SMILES NC(=O)C1=CN([C@@H]2O[C@H](COP(=O)([O-])OP(=O)([O-])OC[C@H]3O[C@@H](n4cnc5c(N)ncnc54)[C@H](O)[C@@H]3O)[C@@H](O)[C@H]2O)C=CC1
- H(+) [hydron]: CHEBI:15378; formula H, charge 1; SMILES [H+]
Status: approved, chemically balanced.

Literature: PMID:2738060

These participants make up RHEA:88143: (2R)-3-methylbutan-2-ol + NAD(+) = 3-methylbutan-2-one + NADH + H(+)
Specific form of: a secondary alcohol + NAD(+) = a ketone + NADH + H(+) (RHEA:10740)
